Compound: 2,2,4-Trimethyl-3-(4-methoxyphenyl)-2H-1-benzopyran-7-ol acetate
KEGG compound C15059

Properties
  Formula: C21H22O4
  Exact mass: 338.1518
  Mol weight: 338.397

Cross-references
  PubChem: 17396056
  ChEBI: 79579
  NIKKAJI: J2.791.791G
